Pathway: polyunsaturated fatty acid biosynthesis
Organism: Ceratodon purpureus (Fire moss) (Dicranum purpureum)

Class: Lipid metabolism

Member: Acyl-lipid (9-3)-desaturase, UniProt Q9LEM9, EC 1.14.19.47
  (9Z,12Z,15Z)-octadecatrienoyl-containing glycerolipid + 2 Fe(II)-[cytochrome b5] + O2 + 2 H(+) = (6Z,9Z,12Z,15Z)-octadecatetraenoyl-containing glycerolipid + 2 Fe(III)-[cytochrome b5] + 2 H2O [RHEA:46288] PMID:10848999
  a (9Z,12Z)-octadecadienoyl-containing glycerolipid + 2 Fe(II)-[cytochrome b5] + O2 + 2 H(+) = (6Z,9Z,12Z)-octadecatrienoyl-containing glycerolipid + 2 Fe(III)-[cytochrome b5] + 2 H2O [RHEA:46284] PMID:10848999
  Location: Membrane; Multi-pass membrane protein
  Evidence for the pathway: experimental (PMID:10848999)
Member: Bifunctional delta 6-fatty acyl acetylenase/desaturase, UniProt Q9LEN0, EC 1.14.19.38, 1.14.19.47
  (6Z,9Z,12Z)-octadecatrienoyl-containing glycerolipid + 2 Fe(II)-[cytochrome b5] + O2 + 2 H(+) = a (9Z,12Z)-octadeca-9,12-dien-6-ynoyl-containing glycerolipid + 2 Fe(III)-[cytochrome b5] + 2 H2O [RHEA:46536] PMID:10848999
  (6Z,9Z,12Z,15Z)-octadecatetraenoyl-containing glycerolipid + 2 Fe(II)-[cytochrome b5] + O2 + 2 H(+) = a (9Z,12Z,15Z)-octadeca-9,12,15-trien-6-ynoyl-containing glycerolipid + 2 Fe(III)-[cytochrome b5] + 2 H2O [RHEA:46540] PMID:10848999
  (9Z,12Z,15Z)-octadecatrienoyl-containing glycerolipid + 2 Fe(II)-[cytochrome b5] + O2 + 2 H(+) = (6Z,9Z,12Z,15Z)-octadecatetraenoyl-containing glycerolipid + 2 Fe(III)-[cytochrome b5] + 2 H2O [RHEA:46288] PMID:10848999
  a (9Z,12Z)-octadecadienoyl-containing glycerolipid + 2 Fe(II)-[cytochrome b5] + O2 + 2 H(+) = (6Z,9Z,12Z)-octadecatrienoyl-containing glycerolipid + 2 Fe(III)-[cytochrome b5] + 2 H2O [RHEA:46284] PMID:10848999
  Location: Membrane; Multi-pass membrane protein
  Function: Fatty acid acetylenase able to introduce a delta(6)-triple bond into gamma-linolenic and stearidonic acid. Also able to introduce a delta(6)-double bond into delta(9)-unsaturated fatty-acid substrates.
  Evidence for the pathway: experimental (PMID:10848999)
